EC 6.3.4.3: formate-tetrahydrofolate ligase (BRENDA) (part 2 of 4)
Reaction: ATP + formate + tetrahydrofolate = ADP + phosphate + 10-formyltetrahydrofolate

Cofactors:
- ADP; Mus musculus [Christensen 2005]
- ATP; Homo sapiens, Mus musculus, Reticulitermes santonensis, Cryptotermes secundus, Zootermopsis nevadensis, Rattus norvegicus, Leishmania major, uncultured microorganism, Thermacetogenium phaeum, Moorella thermoacetica, Clostridium perfringens [Walkup 2005, Christensen 2005, Pester 2006, Parle-McDermott 2006, Prasannan 2008, Slopien 2008, Christensen 2009, Murta 2009, Christensen 2008, Christensen 2013, Hori 2011, Celeste 2012, Sah 2015a, Aluri 2016, Lee 2017, Zhao 2021]

Metals and ions:
- Ca2+ (Km for CaCl2: 0.21 mM); Spinacia oleracea [Nour 1991]
- Ca2+ (the requirement for a divalent cation is most effectively satisfied by Mg2+. Mn2+ and Ca2+ can substitute for Mg2+); Spinacia oleracea, Clostridium cylindrosporum [Buttlaire 1980, Nour 1991]
- Cs+; Spinacia oleracea [Buttlaire 1980]
- Cs+ (activity is stimulated by various monovalent cations. The order of effectiveness of 10, 50 or 100 mM salts: Rb+, K+, NH4+, Na+, Cs+); Spinacia oleracea [Nour 1991]
- Cs+ (specific monovalent cations required for maximal activity, order of effectiveness: NH4+, Tl+, Rb+ ~ K+, Cs+, Na+ ~ Li+); Clostridium cylindrosporum [Buttlaire 1980]
- divalent metal ion (the requirement for a divalent cation is most effectively satisfied by Mg2+. Mn2+ and Ca2+ can substitute for Mg2+); Spinacia oleracea, Clostridium cylindrosporum [Buttlaire 1980, Nour 1991]
- K+; Saccharomyces cerevisiae, Oryctolagus cuniculus, Spinacia oleracea, Moorella thermoacetica [Buttlaire 1980]
- K+ (K+ or NH4+ required); Oryctolagus cuniculus [Villar 1985]
- K+ (Km: 4 mM); Oryctolagus cuniculus [Villar 1985]
- K+ (activates at 100-200 mM, inhibitory above 200 mM); Homo sapiens [Walkup 2005]
- K+ (activity is stimulated by various monovalent cations. The order of effectiveness of 10, 50 or 100 mM salts: Rb+, K+, NH4+, Na+, Cs+); Spinacia oleracea [Nour 1991]
- K+ (monovalent cation required for activity); Moorella thermoacetica [Radfar 2000a]
- K+ (specific monovalent cations required for maximal activity, order of effectiveness: NH4+, Tl+, Rb+ ~ K+, Cs+, Na+ ~ Li+); Clostridium cylindrosporum [Buttlaire 1980]
- K+ (stimulates formate kinase reaction, Km: 8.7 mM); Saccharomyces cerevisiae, Clostridium cylindrosporum [Mejillano 1989]
- Li+ (specific monovalent cations required for maximal activity, order of effectiveness: NH4+, Tl+, Rb+ ~ K+, Cs+, Na+ ~ Li+); Clostridium cylindrosporum [Buttlaire 1980]
- Mg2+; Saccharomyces cerevisiae, Pisum sativum, Homo sapiens [Buttlaire 1980, Walkup 2005]
- Mg2+ (Km for MgCl2: 0.44 mM); Spinacia oleracea [Nour 1991]
- Mg2+ (required); Homo sapiens [Lee 2017, Zhao 2021]
- Mg2+ (stimulates); Pisum sativum [Kirk 1994]
- Mg2+ (stimulates formate kinase reaction, Km: 0.88 mM); Saccharomyces cerevisiae, Clostridium cylindrosporum [Mejillano 1989]
- Mg2+ (the requirement for a divalent cation is most effectively satisfied by Mg2+. Mn2+ and Ca2+ can substitute for Mg2+); Spinacia oleracea, Clostridium cylindrosporum [Buttlaire 1980, Nour 1991]
- Mn2+ (Km for MnCl2: 0.23 mM); Spinacia oleracea [Nour 1991]
- Mn2+ (the requirement for a divalent cation is most effectively satisfied by Mg2+. Mn2+ and Ca2+ can substitute for Mg2+); Spinacia oleracea, Clostridium cylindrosporum [Buttlaire 1980, Nour 1991]
- monovalent cations; Spinacia oleracea [Buttlaire 1980]
- monovalent cations (activity is stimulated by various monovalent cations. The order of effectiveness of 10, 50 or 100 mM salts: Rb+, K+,NH4+, Na+,Cs+); Spinacia oleracea [Nour 1991]
- monovalent cations (specific monovalent cations required for maximal activity, order of effectiveness: NH4+, Tl+, Rb+ ~ K+, Cs+, Na+ ~ Li+); Clostridium cylindrosporum [Buttlaire 1980]
- Na+; Spinacia oleracea [Buttlaire 1980]
- Na+ (activity is stimulated by various monovalent cations. The order of effectiveness of 10, 50 or 100 mM salts: Rb+, K+, NH4+, Na+, Cs+); Spinacia oleracea [Nour 1991]
- Na+ (specific monovalent cations required for maximal activity, order of effectiveness: NH4+, Tl+, Rb+ ~ K+, Cs+, Na+ ~ Li+); Clostridium cylindrosporum [Buttlaire 1980]
- NH4+; Oryctolagus cuniculus, Spinacia oleracea, Pisum sativum, Moorella thermoacetica [Buttlaire 1980]
- NH4+ (K+ or NH4+ required); Oryctolagus cuniculus [Villar 1985]
- NH4+ (Km: 1.8 mM); Oryctolagus cuniculus [Villar 1985]
- NH4+ (activates forward and reverse reaction); Moorella thermoacetica [Shoaf 1974]
- NH4+ (activates, maximal at 100 mM); Homo sapiens [Walkup 2005]
- NH4+ (activity is stimulated by various monovalent cations. The order of effectiveness of 10, 50 or 100 mM salts: Rb+, K+, NH4+, Na+, Cs+); Spinacia oleracea [Nour 1991]
- NH4+ (monovalent cation required for activity); Moorella thermoacetica [Radfar 2000a]
- NH4+ (specific monovalent cations required for maximal activity, order of effectiveness: NH4+, Tl+, Rb+ ~ K+, Cs+, Na+ ~ Li+); Clostridium cylindrosporum [Buttlaire 1980]
- Rb+; Spinacia oleracea [Buttlaire 1980]
- Rb+ (activates synthesis of 10-formyltetrahydrofolate); Moorella thermoacetica [Shoaf 1974]
- Rb+ (activity is stimulated by various monovalent cations. The order of effectiveness of 10, 50 or 100 mM salts: Rb+, K+, NH4+, Na+, Cs+); Spinacia oleracea [Nour 1991]
- Rb+ (specific monovalent cations required for maximal activity, order of effectiveness: NH4+, Tl+, Rb+ ~ K+, Cs+, Na+ ~ Li+); Clostridium cylindrosporum [Buttlaire 1980]
- Tl+ (specific monovalent cations required for maximal activity, order of effectiveness: NH4+, Tl+, Rb+ ~ K+, Cs+, Na+ ~ Li+); Clostridium cylindrosporum [Buttlaire 1980]

Activators (+):
- spermine (stimulates activity only in absence of NH4+); Clostridium cylindrosporum [Harmony 1974]

Inhibitors (-):
- (2S)-2-[[4-[(6aR)-3-amino-1,9-dioxo-5,6,6a,7-tetrahydro-4H-imidazol[3,4-f]pteridin-8-yl]benzoyl]amino]pentanedioate (5,10-formyltetrahydrofolate substrate analogue inhibits dehydrogenase activity); Leishmania major [Murta 2009]
- 2,2'-dipyridyl disulfide; Moorella thermoacetica [Elliott 1982]
- 2,4-diamino-6-(3,4-dichlorophenoxy)-quinazoline; Leishmania major [Murta 2009]
- 2,4-diamino-6-benzyl-5-(3-phenylpropyl)-pyrimidine; Leishmania major [Murta 2009]
- 5,5'-dithiobis(2-nitrobenzoate); Clostridium cylindrosporum [Buttlaire 1980]
- acetyl phosphate (inhibits ATP synthesis reaction from carbamoyl phosphate and ADP, and synthesis of 10-formyltetrahydrofolate); Clostridium cylindrosporum [Buttlaire 1979]
- Adenylyl imidodiphosphate (competitive to ATP); Clostridium cylindrosporum [Buttlaire 1980]
- ADP; Homo sapiens [Christensen 2009]
- ADP (competitive to ATP); Clostridium cylindrosporum [Buttlaire 1980]
- alpha,beta-methyleneadenosine 5'-triphosphate (competitive to ATP); Clostridium cylindrosporum [Buttlaire 1980]
- beta,gamma-methyleneadenosine 5'-triphosphate (competitive to ATP); Clostridium cylindrosporum [Buttlaire 1980]
- Ca2+ (in presence of Mg2+); Spinacia oleracea [Nour 1991]
- Carbamoyl phosphate; Clostridium cylindrosporum [Buttlaire 1979]
- Fluorescein mercuric acetate; Moorella thermoacetica [Elliott 1982]
- folate; Moorella thermoacetica [Celeste 2012]
- formate (inhibits ATP synthesis reaction from carbamoyl phosphate and ADP); Clostridium cylindrosporum [Buttlaire 1979]
- Formyltetrahydrofolate; Clostridium cylindrosporum [Buttlaire 1980]
- Heminordihydroguaiaretic acid; Bos taurus, Cavia porcellus, Homo sapiens, Mus musculus, Rattus norvegicus [Schegg 1984]
- Mersalyl; Clostridium cylindrosporum [Buttlaire 1980]
- methotrexate; Leishmania major [Murta 2009]
- Mn2+ (in presence of Mg2+); Spinacia oleracea [Nour 1991]
- NEM; Clostridium cylindrosporum [Buttlaire 1980]
- nordihydroguaiaretic acid; Bos taurus, Cavia porcellus, Homo sapiens, Mus musculus, Rattus norvegicus [Schegg 1984]
- Norisoguaiacin; Bos taurus, Cavia porcellus, Homo sapiens, Mus musculus, Rattus norvegicus [Schegg 1984]
- p-hydroxymercuribenzoate; Moorella thermoacetica [Buttlaire 1980]
- phosphate; Clostridium cylindrosporum [Buttlaire 1980]
- phosphate (inhibits ATP synthesis reaction from carbamoyl phosphate and ADP); Clostridium cylindrosporum [Buttlaire 1979]
- Phosphonoacetate (inhibits ATP synthesis reaction from carbamoyl phosphate and ADP, and synthesis of 10-formyltetrahydrofolate); Clostridium cylindrosporum [Buttlaire 1979]
- pteroylpentaglutamate; Homo sapiens [Christensen 2009]
- Tetranitromethane; Moorella thermoacetica [Elliott 1982]
- ZD9331; Moorella thermoacetica [Celeste 2012]
- Zn2+ (in presence of Mg2+); Spinacia oleracea [Nour 1991]

Ki:
- 0.0296 mM for pteroylpentaglutamate (wild type enzyme); Homo sapiens [Christensen 2009]
- 0.0328 mM for pteroylpentaglutamate (mutant R653Q); Homo sapiens [Christensen 2009]
- 0.0338 mM for ADP (mutant R653Q); Homo sapiens [Christensen 2009]
- 0.0364 mM for ADP (wild type enzyme); Homo sapiens [Christensen 2009]

IC50:
- 0.00004 mM for methotrexate (dhch1-/pXNG4-FTL mutant, FV1 line); Leishmania major [Murta 2009]
- 0.00042 mM for 2,4-diamino-6-benzyl-5-(3-phenylpropyl)-pyrimidine (dhch1-/pXNG4-FTL mutant, FV1 line); Leishmania major [Murta 2009]
- 0.00054 mM for 2,4-diamino-6-(3,4-dichlorophenoxy)-quinazoline (dhch1-/pXNG4-FTL mutant, FV1 line); Leishmania major [Murta 2009]
- 0.0033 mM for (2S)-2-[[4-[(6aR)-3-amino-1,9-dioxo-5,6,6a,7-tetrahydro-4H-imidazol[3,4-f]pteridin-8-yl]benzoyl]amino]pentanedioate (dhch1-/pXNG4-FTL mutant, FV1 line); Leishmania major [Murta 2009]
- 0.0037 mM for (2S)-2-[[4-[(6aR)-3-amino-1,9-dioxo-5,6,6a,7-tetrahydro-4H-imidazol[3,4-f]pteridin-8-yl]benzoyl]amino]pentanedioate (WT/pXNG4-FTL mutant, FV1 line); Leishmania major [Murta 2009]

KM:
- Km-values for the forward reaction as a function of temperature in the presence and absence of NH4Cl; Moorella thermoacetica [Shoaf 1974]
- effect of polyglutamate chain length of tetrahydropteroyl-(Glu)n on the Km values of formate and MgATP2-; Oryctolagus cuniculus [Strong 1987]
- monovalent cations decrease the Km for formate; Clostridium cylindrosporum [Buttlaire 1980]
- steady-state kinetics, recombinant enzyme; Homo sapiens [Walkup 2005]
- 0.0001 mM for 5,6,7,8-tetrahydropteroyltetraglutamate (tetrahydropteroyl-Glu5); Oryctolagus cuniculus [Strong 1989]
- 0.0003 mM for 5,6,7,8-tetrahydropteroyltriglutamate (tetrahydropteroyl-Glu6); Oryctolagus cuniculus [Strong 1989]
- 0.003 mM for 5,6,7,8-tetrahydropteroylpentaglutamate; Pisum sativum [Cossins 1993, Kirk 1994]
- 0.0036 mM for (6R,S)-tetrahydrofolate pteroylpentaglutamate (recombinant enzyme, 30°C); Homo sapiens [Walkup 2005]
- 0.0055 mM for 5,6,7,8-tetrahydropteroyldiglutamate; Oryctolagus cuniculus [Strong 1989]
- 0.012 mM for ATP (reaction with tetrahydropteroyl-Glu5); Pisum sativum [Cossins 1993, Kirk 1994]
- 0.015 mM for tetrahydrofolate; Oryctolagus cuniculus [Strong 1989]
- 0.016 mM for (6R,S)-tetrahydrofolate pteroyltriglutamate (recombinant enzyme, 30°C); Homo sapiens [Walkup 2005]
- 0.016 mM for 5,6,7,8-tetrahydropteroyltriglutamate; Pisum sativum [Kirk 1994]
- 0.021 mM for ATP (30°C, pH 8.0); Methylorubrum extorquens [Marx 2003]
- 0.025 mM for 5,6,7,8-tetrahydropteroyltriglutamate; Pisum sativum, Clostridium cylindrosporum [Buttlaire 1980]
- 0.025 mM for 5,6,7,8-tetrahydropteroyltriglutamate (ATP, reaction with tetrahydropteroyl-Glu4); Pisum sativum [Kirk 1994]
- 0.0286 mM for ATP (mutant R653Q); Homo sapiens [Christensen 2009]
- 0.029 mM for 5,6,7,8-tetrahydropteroyldiglutamate; Pisum sativum [Kirk 1994]
- 0.0302 mM for ATP (wild type); Homo sapiens [Christensen 2009]
- 0.032 mM for ADP (ATP synthesis from carbamoylphosphate); Clostridium cylindrosporum [Buttlaire 1979]
- 0.032-0.077 mM for tetrahydrofolate (ATP synthesis); Clostridium cylindrosporum [Buttlaire 1979]
- 0.035 mM for formate (reaction with tetrahydropteroyl-Glu5); Pisum sativum [Kirk 1994]
- 0.0367 mM for formate (wild type); Homo sapiens [Christensen 2009]
- 0.0371 mM for formate (mutant R653Q); Homo sapiens [Christensen 2009]
- 0.04 mM for ATP (recombinant enzyme, 30°C, with substrate (6R,S)-tetrahydrofolate pteroyltriglutamate or (6R,S)-tetrahydrofolate pteroylpentaglutamate and formate); Homo sapiens [Walkup 2005]
- 0.04 mM for tetrahydrofolate; Pisum sativum [Cossins 1993, Kirk 1994]
- 0.056 mM for ATP; Sus scrofa [Paukert 1980]
- 0.062 mM for ATP (reaction with tetrahydropteroyl-Glu3); Pisum sativum [Kirk 1994]
- 0.067 mM for ATP; Oryctolagus cuniculus [Villar 1985]
- 0.086 mM for ATP; Ovis aries [Paukert 1980]
- 0.087 mM for ATP (27°C, pH 7.0, wild-type FTHFS); Moorella thermoacetica [Leaphart 2002]
- 0.091 mM for ATP (pH 8.2, temperature not specified in the publication); Clostridium perfringens [Aluri 2016]
- 0.091 mM for ATP (recombinant His6-tagged enzyme, pH 8.2, temperature not specified in the publication); Clostridium perfringens [Aluri 2016]
- 0.094 mM for ATP (ATP, reaction with tetrahydropteroyl-Glu2); Pisum sativum [Kirk 1994]
- 0.094 mM for ATP (reaction with tetrahydrofolate); Pisum sativum [Cossins 1993, Kirk 1994]
- 0.12 mM for ATP; Saccharomyces cerevisiae [Paukert 1980, Buttlaire 1980]
- 0.12 mM for ATP (N10-formyltetrahydropteroyl-Glu3); Clostridium cylindrosporum [Buttlaire 1980]
- 0.13 mM for ADP (formyltetrahydrofolate synthesis); Clostridium cylindrosporum [Buttlaire 1980, Buttlaire 1979]
- 0.13 mM for ADP (tetrahydrofolate, mutant enzyme K71Q); Clostridium cylindrosporum [Kounga 1996]
- 0.14 mM for ATP; Pisum sativum, Clostridium cylindrosporum [Buttlaire 1980]
- 0.14 mM for ATP (formate, reaction with tetrahydropteroyl-Glu4); Pisum sativum [Kirk 1994]
- 0.15 mM for formate (recombinant enzyme, 30°C, with substrate (6R,S)-tetrahydrofolate pteroylpentaglutamate); Homo sapiens [Walkup 2005]
- 0.16 mM for ATP (27°C, pH 7.0, R97S mutant FTHFS); Moorella thermoacetica [Leaphart 2002]
- 0.166 mM for formate; Oryctolagus cuniculus [Villar 1985]
- 0.2 mM for ATP (above, recombinant enzyme, 30°C, with substrate (6R,S)-tetrahydrofolate monoglutamate and formate); Homo sapiens [Walkup 2005]
- 0.22 mM for ATP; Clostridium cylindrosporum [Buttlaire 1980]
- 0.23 mM for tetrahydrofolate; Sus scrofa [Paukert 1980]
- 0.23 mM for tetrahydrofolate (MgATP2-, wild-type enzyme); Clostridium cylindrosporum [Kounga 1996]
- 0.26 mM for ATP (mutant enzyme K71Q); Clostridium cylindrosporum [Kounga 1996]
- 0.27 mM for tetrahydrofolate (formyltretrahydrofolate synthesis); Clostridium cylindrosporum [Buttlaire 1979]
- 0.33 mM for (6R,S)-5,6,7,8-tetrahydrofolate (pH 8.2, temperature not specified in the publication); Clostridium perfringens [Aluri 2016]
- 0.33 mM for (6R,S)-tetrahydrofolate (pH 8.2, temperature not specified in the publication); Clostridium perfringens [Aluri 2016]
- 0.33 mM for (6R,S)-tetrahydrofolate (recombinant His6-tagged enzyme, pH 8.2, temperature not specified in the publication); Clostridium perfringens [Aluri 2016]
- 0.333 mM for tetrahydrofolate (mutant R653Q); Homo sapiens [Christensen 2009]
- 0.364 mM for tetrahydrofolate (wild type); Homo sapiens [Christensen 2009]
- 0.4 mM for ATP (mutant enzyme H131S); Clostridium cylindrosporum [Kounga 1996]
- 0.43 mM for formate (reaction with tetrahydropteroyl-Glu3); Pisum sativum [Kirk 1994]
- 0.44 mM for formate (recombinant enzyme, 30°C, with substrate (6R,S)-tetrahydrofolate pteroyltriglutamate); Homo sapiens [Walkup 2005]
- 0.46 mM for formate (27°C, pH 7.0, wild-type FTHFS); Moorella thermoacetica [Leaphart 2002]
- 0.46 mM for tetrahydrofolate; Ovis aries [Paukert 1980]
- 0.5 mM for (6R,S)-tetrahydrofolate monoglutamate (above, recombinant enzyme, 30°C); Homo sapiens [Walkup 2005]
- 0.59 mM for ATP (mutant enzyme H125S); Clostridium cylindrosporum [Kounga 1996]
- 0.69 mM for tetrahydrofolate (wild-type enzyme); Clostridium cylindrosporum [Kounga 1996]
- 0.8 mM for tetrahydrofolate (30°C, pH 8.0); Methylorubrum extorquens [Marx 2003]
- 0.95 mM for formate (27°C, pH 7.0, R97S mutant FTHFS); Moorella thermoacetica [Leaphart 2002]
- 0.97 mM for tetrahydrofolate (mutant enzyme H125S); Clostridium cylindrosporum [Kounga 1996]
- 0.98 mM for formate (reaction with tetrahydropteroyl-Glu2); Pisum sativum [Kirk 1994]
- 1.12 mM for tetrahydrofolate (mutant enzyme H131S); Clostridium cylindrosporum [Kounga 1996]
- 10 mM for N10-formyltetrahydrofolate; Clostridium cylindrosporum [Buttlaire 1980]
- 11.8 mM for formate (recombinant enzyme, 30°C, with substrate (6R,S)-tetrahydrofolate monoglutamate); Homo sapiens [Walkup 2005]
- 11.9 mM for Carbamoyl phosphate; Clostridium cylindrosporum [Buttlaire 1979]
- 12.1 mM for formate (mutant enzyme K71Q); Clostridium cylindrosporum [Kounga 1996]
- 16 mM for formate; Sus scrofa [Paukert 1980]
- 2.3 mM for tetrahydrofolate; Saccharomyces cerevisiae [Paukert 1980]
- 20.2 mM for formate (mutant enzyme H131S); Clostridium cylindrosporum [Kounga 1996]
- 22 mM for formate (30°C, pH 8.0); Methylorubrum extorquens [Marx 2003]
- 3 mM for formate (pH 8.2, temperature not specified in the publication); Clostridium perfringens [Aluri 2016]
- 3 mM for formate (recombinant His6-tagged enzyme, pH 8.2, temperature not specified in the publication); Clostridium perfringens [Aluri 2016]
- 38 mM for formate; Saccharomyces cerevisiae [Paukert 1980]
- 5 mM for phosphate; Clostridium cylindrosporum [Buttlaire 1980]
- 5.4 mM for formate; Ovis aries [Paukert 1980]
- 6.7 mM for formate (wild-type enzyme); Clostridium cylindrosporum [Buttlaire 1980, Kounga 1996]
- 7.6 mM for formate (reaction with tetrahydrofolate); Pisum sativum [Kirk 1994]
- 8.2 mM for formate (mutant enzyme H125S); Clostridium cylindrosporum [Kounga 1996]

kcat:
- the Kcat/Km tetrahydrofolate values are 0.03 s/M for the monoglutamate and 0.71 s/M for the pentaglutatmate substrates; Homo sapiens [Christensen 2008]
- 0.39 s-1 for ATP (27°C, pH 7.0, R97S mutant FTHFS); Moorella thermoacetica [Leaphart 2002]
- 0.4 s-1 for formate (27°C, pH 7.0, R97S mutant FTHFS); Moorella thermoacetica [Leaphart 2002]
- 0.99 s-1 for ATP (27°C, pH 7.0, wild-type FTHFS); Moorella thermoacetica [Leaphart 2002]
- 1.13 s-1 for formate (27°C, pH 7.0, wild-type FTHFS); Moorella thermoacetica [Leaphart 2002]
- 10 s-1 for (6R,S)-tetrahydrofolate pteroyltriglutamate (recombinant enzyme, 30°C); Homo sapiens [Walkup 2005]
- 16 s-1 for (6R,S)-tetrahydrofolate monoglutamate (above, recombinant enzyme, 30°C); Homo sapiens [Walkup 2005]
- 2.6 s-1 for (6R,S)-tetrahydrofolate pteroylpentaglutamate (recombinant enzyme, 30°C); Homo sapiens [Walkup 2005]
- 6.08 s-1 for ATP (27°C, pH 7.0, wild-type FTHFS); Moorella thermoacetica [Leaphart 2002]
- 6.08 s-1 for formate (27°C, pH 7.0, wild-type FTHFS); Moorella thermoacetica [Leaphart 2002]

Specific activity:
- 100.2% activity of mutant R653Q after heating at 42°C for 90 min, in 7.5% glycerol and 0.35 mM folate pentaglutamate; Homo sapiens [Christensen 2009]
- 102% activity of wild type enzyme after heating at 42°C for 90 min, in 7.5% glycerol and 0.35 mM folate pentaglutamate; Homo sapiens [Christensen 2009]
- 57.4% activity of mutant R653Q, without adding of any cofactor, after heating at 42°C for 90 min, in 7.5% glycerol; Homo sapiens [Christensen 2009]
- 72.3% activity of wild type enzyme, without adding of any cofactor, after heating at 42°C for 90 min, in 7.5% glycerol; Homo sapiens [Christensen 2009]
- 80.5% activity of mutant R653Q after heating at 42°C for 90 min, in 7.5% glycerol, 1.2 mM MgCl, 0.6 mM ATP; Homo sapiens [Christensen 2009]
- 88.2% activity of wild type enzyme after heating at 42°C for 90 min, in 7.5% glycerol, 1.2 mM MgCl, 0.6 mM ATP; Homo sapiens [Christensen 2009]
- MTHFD1L is upregulated in colon adeno-carcinomas; Homo sapiens [Christensen 2008]
- enzyme knock-out cells are transfected with either wild type or R653Q mutant and their ability to synthesize purines is assessed by a 14C-formate incorporation assay, the cells expressing the R653Q variant incorporate only 74% of wild-type levels of formate into DNA, the R653Q protein appears to have a significant impact on cellular nucleotide metabolism; Homo sapiens [Christensen 2009]
- mitochondrial isozyme activity in different cell lines, overview; Mus musculus [Christensen 2005]
- overexpression of MTHFD1L in HEK-292 cells stimulates colony formation indicating that expression of this gene confers a growth advantage; Homo sapiens [Christensen 2008]
- 117 µmol/min/mg; Methylorubrum extorquens [Marx 2003]
- 200 µmol/min/mg; Peptoniphilus asaccharolyticus [McGuire 1978]
- 202 µmol/min/mg; Spinacia oleracea [Nour 1991]
- 23 µmol/min/mg (synthetase activity of the wild type enzyme); Homo sapiens [Christensen 2009]
- 23.8 µmol/min/mg (synthetase activity of the mutant R653Q); Homo sapiens [Christensen 2009]
- 40 µmol/min/mg; Ovis aries [Paukert 1980]
- 51.3 µmol/min/mg; Saccharomyces cerevisiae [Paukert 1980]
- 780 µmol/min/mg (recombinant FTHFS); Moorella thermoacetica [Radfar 2000a]

Function:
- evolution (one-carbon metabolic pathway rewiring in Escherichia coli reveals an evolutionary advantage of 10-formyltetrahydrofolate synthetase in survival under hypoxia); Clostridium perfringens [Sah 2015a]
- malfunction (complete loss of synthetase activity is incompatible with life. Embryos die shortly after 10.5 days gestation, and are developmentally delayed or abnormal. Female synthetase-deficient mice have decreased neutrophil counts during pregnancy and increased incidence of developmental defects in embryos. Synthetase deficiency may lead to pregnancy complications through decreased purine synthesis and reduced cellular proliferation); Mus musculus [Christensen 2013]
- malfunction (knockdown of MTHFD1L impedes hepatocellular carcinoma (HCC) proliferation through induction of oxidative stress and ROS-associated cell cycle delay. In the MTHFD1L-knockdown HCC cells, the levels of TCA cycle metabolic intermediates derived from pyruvate/acetyl-CoA, including citrate, cis-aconitate, and isocitrate, decrease); Homo sapiens [Lee 2017]
- malfunction (knockdown of MTHFD1L suppresses cell proliferation, colony formation, and tumorigenesis, while it induces apoptosis in oral squamous cell carcinoma (OSCC). Mechanistically, a microarray analysis shows that MTHFD1L suppresses c-MYC and activates p53 signaling by regulating the protein expression of TP53, GADD45A, FAS and JUN. the suppression of MTHFD1L affects c-MYC expression and thereby inhibits tumor cell proliferation and induces apoptosis. MTHFD1L knockdown may affect JUN expression through MAGED and induce cell apoptosis of the tumor.); Homo sapiens [Zhao 2021]
- malfunction (the elevation of oxidative stress through MTHFD1L knockdown or the use of methotrexate, an antifolate drug, sensitizes cancer cells to sorafenib, a targeted therapy for hepatocellular carcinoma); Homo sapiens [Lee 2017]
- metabolism (FTHFS is a key enzyme of the Wood-Ljungdahl pathway); Eubacterium sp., Clostridium sp., Clostridium magnum, Acetitomaculum ruminis, Blautia sp. Ser5, Acetobacterium woodii, Oxobacter pfennigii, Sporomusa ovata, Blautia sp. Ser8 [Henderson 2010]
- metabolism (most organisms possess bifunctional FolD [5,10-methylenetetrahydrofolate (5,10-CH2-THF) dehydrogenase-cyclohydrolase] to generate NADPH and 10-formyltetrahdrofolate (10-CHO-THF) required in various metabolic steps. In addition, some organisms including Clostridium perfringens possess another protein, Fhs (formyltetrahydrofolate synthetase), to synthesize 10-CHO-THF. The presence of the three clostridial proteins, monofunctional 5,10-methenyltetrahydrofolate dehydrogenase FolD, 5,10-methenyltetrahydrofolate cyclohydrolase FchA, and 10-formyltetrahdrofolate synthetase Fhs, is required to maintain folate homeostasis in the cell, overview); Clostridium perfringens [Aluri 2016]
- metabolism (the enzyme plays a central role in folate homeostasis and serve as targets for antibacterials); Clostridium perfringens [Aluri 2016]
- metabolism (the folate cycle is an important metabolic pathway that fulfills a number of cancer-specific nutrient demands. Folate (folic acid), or vitamin B9, is commonly found in Western diets and dietary supplements. A 1-carbon (1C) unit from serine is transferred to tetrahydrofolate (THF) by serine hydroxymethyl transferases (SHMTs) to form 5,10-methylenetetrahydrofolate (CH2-THF). The 1C unit is then transferred from one position of THF to another, thus creating the folate cycle. The folate cycle is composed of the cytoplasmic and mitochondrial compartments. The cytoplasmic compartment is carried out by methylenetetrahydrofolate dehydrogenase, cyclohydrolase, and formyltetrahydrofolate synthetase 1 (MTHFD1), while the mitochondrial compartment is carried out by MTHFD2/2L and methylenetetrahydrofolate dehydrogenase 1-like (MTHFD1L). MTHFD1 is a cytoplasmic trifunctional enzyme with CH2-THF dehydrogenase (EC 1.5.1.5), 5,10-methenyl-tetrahydrofolate (CH+-THF, EC 3.5.4.9) cyclohydrolase, and 10-formyl-tetrahydrofolate (10-CHO-THF, EC 6.3.4.3) synthase activities); Homo sapiens [Lee 2017]
- physiological function (N10-formyltetrahydrofolate is required for formylation of eubacterial/organellar initiator tRNA and purine nucleotide biosynthesis. Biosynthesis of N10-formyltetrahydrofolate is catalyzed by 5,10-methylene-tetrahydrofolate dehydrogenase/cyclohydrolase (FolD, EC 1.5.1.3) and/or 10-formyltetrahydrofolate synthetase (Fhs)); Clostridium perfringens [Sah 2015a]
- physiological function (expression of Clostridium perfringens Fhs and FolD-FchA rescue the photosensitive phenotype of an Escherichia coli DELTAGlyA strain); Clostridium perfringens [Aluri 2016]
- physiological function (in Escherichia coli, the essential function of folD can be replaced by Clostridium perfringens Fhs. The Fhs-supported folD deletion strains grow well in a complex medium and require purines and glycine as supplements for growth in M9 minimal medium. The in vivo levels of N10-formyltetrahydrofolate in the folD deletion strain carrying plasmid-borne Fhs are limiting. The folD deletion strain carrying harboring Fhs on the chromosome shows a high NADP+-to-NADPH ratio and hypersensitivity to trimethoprim); Clostridium perfringens [Sah 2015b]
- physiological function (the NAD-dependent methylenetetrahydrofolate dehydrogenase catalyzes the conversion of 10-formyltetrahydrofolate to formate in embryonic and adult mammalian mitochondria. Methylenetetrahydrofolate dehydrogenase 1-like (MTHFD1L) is a folate cycle enzyme that is involved in the development of various diseases including cancer. Immunohistochemical staining and Kaplan-Meier survival analysis indicate that MTHFD1L upregulation is associated with a poor prognosis in oral squamous cell carcinoma (OSCC). MTHFD1L contributes to the production of NADPH, which is sufficient in combating oxidative stress in OSCC. MTHFD1L directly interacts with the c-MYC proto-oncogene and basic helix-loop-helix (bHLH) transcription factor. MTHFD1L suppresses c-MYC and activates p53 signaling by regulating the protein expression of TP53, GADD45A, FAS and JUN. MTHFD1L directly interacts with the MAGE family member D1 (MAGED). MAGED enhances the phosphorylation of the JUN activator protein 1 (AP-1) transcription factor subunit and activates JUN. Regulation mechanism, overview); Homo sapiens [Zhao 2021]
- physiological function (the folate cycle, through transfer of a carbon unit between tetrahydrofolate and its derivatives in the cytoplasmic and mitochondrial compartments, produces other metabolites that are essential for cell growth, including nucleotides, methionine, and the antioxidant NADPH. Methylenetetrahydrofolate dehydrogenase 1-like (MTHFD1L) is the enzyme catalyzing the last step of the mitochondrial compartment generating formate, which subsequently can enter the cytoplasmic compartment. MTHFD1L plays critical roles in folate cycle maintenance and in support of cancer growth. MTHFD1L is transcriptionally activated by NRF2, a master regulator of redox homeostasis. MTHFD1L overexpression is closely associated with aggressive clinicopathological features of hepatocellular carcinoma (HCC) including the presence of tumor microsatellite formation, venous invasion, and more advanced tumor stages. MTHFD1L increased NADPH/NADP+ levels and reduced reactive oxygen species (ROS)); Homo sapiens [Lee 2017]

References:
[Strong 1987] Strong, W.; Joshi, G.; Lura, R.; Muthukumaraswamy, N.; Schirch, V. 10-Formyltetrahydrofolate synthetase. Evidence for a conformational change in the enzyme upon binding of tetrahydropteroylpolyglutamates (1987), J. Biol. Chem., 262, 12519-12525.
[Schegg 1984] Schegg, K.M.; Welch jr., W. The effect of nordihydroguaiaretic acid and related lignans on formyltetrahydrofolate synthetase and carboxylesterase (1984), Biochim. Biophys. Acta, 788, 167-180.
[Paukert 1980] Paukert, J.L.; Rabinowitz, J.C. Formyl-methenyl-methylenetetrahydrofolate synthetase (combined): a multifunctional protein in eukaryotic folate metabolism (1980), Methods Enzymol., 66, 616-626.
[Buttlaire 1980] Buttlaire, D.H. Purification and properties of formyltetrahydrofolate synthetase (1980), Methods Enzymol., 66, 585-599.
[Elliott 1982] Elliott, J.I.; Ljungdahl, L.G. Chemical modification of cysteine and tyrosine residues in formyltetrahydrofolate synthetase from Clostridium thermoaceticum (1982), Arch. Biochem. Biophys., 215, 245-252.
[Buttlaire 1979] Buttlaire, D.H.; Balfe, C.A.; Wendland, M.F.; Himes, R.H. Carbamyl phosphate-dependent ATP synthesis catalyzed by formyltetrahydrofolate synthetase (1979), Biochim. Biophys. Acta, 567, 453-463.
[McGuire 1978] McGuire, J.J.; Rabinowitz, J.C. Studies on the mechanism of formyltetrahydrofolate synthetase. The Peptococcus aerogenes enzyme (1978), J. Biol. Chem., 253, 1079-1085.
[Shoaf 1974] Shoaf, W.T.; Neece, S.H.; Ljungdahl, L.G. Effects of temperature and ammonium ions on formyltetrahydrofolate synthetase from Clostridium thermoaceticum (1974), Biochim. Biophys. Acta, 334, 448-458.
[Harmony 1974] Harmony, J.A.K.; Shaffer, P.J.; Himes, R.H. Cation- and anion-dependent reassociation of formyltetrahydrofolate synthetase subunits (1974), J. Biol. Chem., 249, 394-401.
[Cossins 1993] Cossins, E.A.; Kirk, C.D.; Imeson, H.C.; Zheng, L.l. Enzymes for synthesis of 10-formyltetrahydrofolate in plants. Characterization of a monofunctional 10-formyltetrahydrofolate synthetase and copurification of 5,10-methylenetetrahydrofolate dehydrogenase and 5,10-methenyltetrahydrofolate cyclohydrolase activities (1993), Adv. Exp. Med. Biol., 338, 707-710.
[Nour 1991] Nour, J.M.; Rabinowitz, J.C. Isolation, characterization, and structural organization of 10-formyltetrahydrofolate synthetase from spinach leaves (1991), J. Biol. Chem., 266, 18363-18369.
[Kounga 1996] Kounga, K.; Song, S.; Haslam, G.C.; Himes, R.H. Site-directed mutagenesis of putative catalytic and nucleotide binding sites in N10-formyltetrahydrofolate synthetase (1996), Biochim. Biophys. Acta, 1296, 112-130.
[Mejillano 1989] Mejillano, M.R.; Jahansouz, H.; Matsunaga, T.O.; Kenyon, G.L.; Himes, R.H. Formation and utilization of formyl phosphate by N10-formyltetrahydrofolate synthetase: evidence for formyl phosphate as an intermediate in the reaction (1989), Biochemistry, 28, 5136-5145.
[Kirk 1994] Kirk, C.D.; Imeson, H.C.; Zheng, L.L.; Cossins, E.A. The affinity of pea cotyledon 10-formyltetrahydrofolate synthetase for polyglutamate substrates (1994), Phytochemistry, 35, 291-296.
[Strong 1989] Strong, W.B.; Schirch, V. In vitro conversion of formate to serine: effect of tetrahydropteroylpolyglutamates and serine hydroxymethyltransferase on the rate of 10-formyltetrahydrofolate synthetase (1989), Biochemistry, 28, 9430-9439.
[Villar 1985] Villar, E.; Schuster, B.; Peterson, D.; Schirch, V. C1-Tetrahydrofolate synthase from rabbit liver. Structural and kinetic properties of the enzyme and its two domains (1985), J. Biol. Chem., 260, 2245-2252.
[Leaphart 2002] Leaphart, A.B.; Trent Spencer, H.; Lovell, C.R. Site-directed mutagenesis of a potential catalytic and formyl phosphate binding site and substrate inhibition of N10-formyltetrahydrofolate synthetase (2002), Arch. Biochem. Biophys., 408, 137-143.
[Radfar 2000a] Radfar, R.; Leaphart, A.; Brewer, J.M.; Minor, W.; Odom, J.D.; Dunlap, R.B.; Lovell, C.R.; Lebioda, L. Cation binding and thermostability of FTHFS monovalent cation binding sites and thermostability of N10-formyltetrahydrofolate synthetase from Moorella thermoacetica (2000), Biochemistry, 39, 14481-14486.
[Marx 2003] Marx, C.J.; Laukel, M.; Vorholt, J.A.; Lidstrom, M.E. Purification of the formate-tetrahydrofolate ligase from Methylobacterium extorquens AM1 and demonstration of its requirement for methylotrophic growth (2003), J. Bacteriol., 185, 7169-7175.
[Walkup 2005] Walkup, A.S.; Appling, D.R. Enzymatic characterization of human mitochondrial C1-tetrahydrofolate synthase (2005), Arch. Biochem. Biophys., 442, 196-205.
[Christensen 2005] Christensen, K.E.; Patel, H.; Kuzmanov, U.; Mejia, N.R.; MacKenzie, R.E. Disruption of the mthfd1 gene reveals a monofunctional 10-formyltetrahydrofolate synthetase in mammalian mitochondria (2005), J. Biol. Chem., 280, 7597-7602.
[Pester 2006] Pester, M.; Brune, A. Expression profiles of fhs (FTHFS) genes support the hypothesis that spirochaetes dominate reductive acetogenesis in the hindgut of lower termites (2006), Environ. Microbiol., 8, 1261-1270.
[Parle-McDermott 2006] Parle-McDermott, A.; Kirke, P.N.; Mills, J.L.; Molloy, A.M.; Cox, C.; OLeary, V.B.; Pangilinan, F.; Conley, M.; Cleary, L.; Brody, L.C.; Scott, J.M. Confirmation of the R653Q polymorphism of the trifunctional C1-synthase enzyme as a maternal risk for neural tube defects in the Irish population (2006), Eur. J. Hum. Genet., 14, 768-772.
[Prasannan 2008] Prasannan, P.; Appling, D.R. Human mitochondrial C(1)-tetrahydrofolate synthase: Submitochondrial localization of the full-length enzyme and characterization of a short isoform (2008), Arch. Biochem. Biophys., 481, 86-93.
[Slopien 2008] Slopien, R.; Jasniewicz, K.; Meczekalski, B.; Warenik-Szymankiewicz, A.; Lianeri, M.; Jagodzinski, P.P. Polymorphic variants of genes encoding MTHFR, MTR, and MTHFD1 and the risk of depression in postmenopausal women in Poland (2008), Maturitas, 61, 252-255.
[Christensen 2009] Christensen, K.E.; Rohlicek, C.V.; Andelfinger, G.U.; Michaud, J.; Bigras, J.L.; Richter, A.; Mackenzie, R.E.; Rozen, R. The MTHFD1 p.Arg653Gln variant alters enzyme function and increases risk for congenital heart defects (2009), Hum. Mutat., 30, 212-220.
[Murta 2009] Murta, S.M.; Vickers, T.J.; Scott, D.A.; Beverley, S.M. Methylene tetrahydrofolate dehydrogenase/cyclohydrolase and the synthesis of 10-CHO-THF are essential in Leishmania major (2009), Mol. Microbiol., 71, 1386-1401.
[Christensen 2008] Christensen, K.E.; Mackenzie, R.E. Mitochondrial methylenetetrahydrofolate dehydrogenase, methenyltetrahydrofolate cyclohydrolase, and formyltetrahydrofolate synthetases (2008), Vitam. Horm., 79, 393-410.
[Henderson 2010] Henderson, G.; Naylor, G.E.; Leahy, S.C.; Janssen, P.H. Presence of novel, potentially homoacetogenic bacteria in the rumen as determined by analysis of formyltetrahydrofolate synthetase sequences from ruminants (2010), Appl. Environ. Microbiol., 76, 2058-2066.
[Christensen 2013] Christensen, K.E.; Deng, L.; Leung, K.Y.; Arning, E.; Bottiglieri, T.; Malysheva, O.V.; Caudill, M.A.; Krupenko, N.I.; Greene, N.D.; Jerome-Majewska, L.; MacKenzie, R.E.; Rozen, R. A novel mouse model for genetic variation in 10-formyltetrahydrofolate synthetase exhibits disturbed purine synthesis with impacts on pregnancy and embryonic development (2013), Hum. Mol. Genet., 22, 3705-3719.
[Hori 2011] Hori, T.; Sasaki, D.; Haruta, S.; Shigematsu, T.; Ueno, Y.; Ishii, M.; Igarashi, Y. Detection of active, potentially acetate-oxidizing syntrophs in an anaerobic digester by flux measurement and formyltetrahydrofolate synthetase (FTHFS) expression profiling (2011), Microbiology, 157, 1980-1989.
[Celeste 2012] Celeste, L.R.; Chai, G.; Bielak, M.; Minor, W.; Lovelace, L.L.; Lebioda, L. Mechanism of N10-formyltetrahydrofolate synthetase derived from complexes with intermediates and inhibitors (2012), Protein Sci., 21, 219-228.
[Sah 2015a] Sah, S.; Aluri, S.; Rex, K.; Varshney, U. One-carbon metabolic pathway rewiring in Escherichia coli reveals an evolutionary advantage of 10-formyltetrahydrofolate synthetase (Fhs) in survival under hypoxia (2015), J. Bacteriol., 197, 717-726 .
[Aluri 2016] Aluri, S.; Sah, S.; Miryala, S.; Varshney, U. Physiological role of FolD (methylenetetrahydrofolate dehydrogenase), FchA (methenyltetrahydrofolate cyclohydrolase) and Fhs (formyltetrahydrofolate synthetase) from Clostridium perfringens in a heterologous model of Escherichia coli (2016), Microbiology, 162, 145-155 .
[Sah 2015b] Sah, S.; Varshney, U. Impact of mutating the key residues of a bifunctional 5,10-methylenetetrahydrofolate dehydrogenase-cyclohydrolase from Escherichia coli on its activities (2015), Biochemistry, 54, 3504-3513 .
[Lee 2017] Lee, D.; Xu, I.M.; Chiu, D.K.; Lai, R.K.; Tse, A.P.; Lan Li, L.; Law, C.T.; Tsang, F.H.; Wei, L.L.; Chan, C.Y.; Wong, C.M.; Ng, I.O.; Wong, C.C. Folate cycle enzyme MTHFD1L confers metabolic advantages in hepatocellular carcinoma (2017), J. Clin. Invest., 127, 1856-1872 .
[Zhao 2021] Zhao, L.; Cheng, Z.; Lu, Z.; Jin, J. NAD-dependent methylenetetrahydrofolate dehydrogenase inhibits oral squamous cell carcinoma cell proliferation and promotes apoptosis (2021), Transl. Cancer Res., 10, 1457-1469 .